labrenzin biosynthetic gene cluster from Labrenzia sp. PHM005 (MIBiG BGC0002068)

Organism: Labrenzia sp. PHM005 (NCBI taxon 2590016)
Biosynthetic class: NRPS, Type I; PKS
Locus: CP041191.1, positions 776792-856348. Evidence linking the locus to the compound: Knock-out studies
Annotation: completeness complete, quality questionable.

Compounds
- labrenzin: SMILES C[C@H]1[C@H](O[C@](CC1=C)([C@@H](C(=O)N[C@H]([C@@H]2C[C@H](C([C@H](O2)C[C@@H](CO)OC)(C)C)O)OC)O)OC)C; bioactivity: cytotoxic; structure evidence: NMR; Mass spectrometry; database ids npatlas:NPA022395

Assembly line
Modules named Unk have no recorded position, so they may be out of order or listed twice.
Module Unk01 on FJ695_03635 (NRPS type1): adenylation selecting glycine [Structure-based inference [PMID 31787953]]
Module Unk02 on FJ695_03625 (NRPS type1): adenylation selecting arginine [Structure-based inference; Homology; Sequence-based prediction]

Genes, in cluster order
- FJ695_03535 (QDG75015.1): DUF3089 domain-containing protein
- FJ695_03540 (QDG75016.1): ParA family protein. predicted role: other
- FJ695_03545 (QDG75017.1): DUF697 domain-containing protein
- FJ695_03550 (QDG75018.1): DUF697 domain-containing protein
- FJ695_03555 (QDG75019.1): prohibitin family protein
- FJ695_03560 (QDG75020.1): ABC transporter substrate-binding protein. predicted role: transport
- FJ695_03565 (QDG75021.1): hypothetical protein
- FJ695_03570 (QDG75022.1): acyl carrier protein. predicted role: biosynthetic, additional; domain order PP-binding
- FJ695_03575 (QDG75023.1): hydroxymethylglutaryl-CoA synthase family protein. predicted role: biosynthetic, additional
- FJ695_03580 (QDG75024.1): trans- AT polyketide synthase type I. predicted role: biosynthetic; domain order GNAT - ACP - PKS_KS(Hybrid-KS) - PKS_DHt - PKS_KR - cMT - PP-binding - PKS_KS(Trans-AT-KS) - Trans-AT_docking - ECH - ACP_beta - ACP_beta - PKS_KS(Trans-AT-KS) - PKS_KR - PP-binding
- FJ695_03585 (QDG75025.1): LLM class flavin-dependent oxidoreductase. predicted role: other
- FJ695_03590 (QDG75026.1): methyltransferase domain-containing protein. predicted role: biosynthetic, additional; domain order oMT
- FJ695_03595 (QDG75027.1): cytochrome P450. predicted role: biosynthetic, additional; domains p450
- FJ695_03600 (QDG75028.1): FMN-dependent oxidoreductase. predicted role: biosynthetic, additional
- FJ695_03605 (QDG75029.1): acyltransferase domain-containing protein. predicted role: biosynthetic; domain order PKS_AT
- fabD (FJ695_03610, QDG75030.1): ACP S-malonyltransferase. predicted role: biosynthetic; domain order PKS_AT; EC 2.3.1.39
- FJ695_03615 (QDG75031.1): enoyl-CoA hydratase/isomerase. predicted role: biosynthetic, additional; domain order ECH
- FJ695_03620 (QDG75032.1): polyketide beta-ketoacyl:ACP synthase. predicted role: biosynthetic; domain order PKS_KS(Iterative-KS)
- FJ695_03625 (QDG75033.1): mixed type I polyketide synthase - peptide synthetase. predicted role: biosynthetic; domain order PKS_PP - PKS_KS(Trans-AT-KS) - Trans-AT_docking - PKS_DH2 - PKS_KR - ACP - PKS_KS(Trans-AT-KS) - PKS_DHt - PKS_DH2 - PP-binding - PKS_KS(Trans-AT-KS) - Trans-AT_docking - PKS_KR - PKS_PP - PKS_KS(Trans-AT-KS) - Trans-AT_docking - Condensation_LCL - AMP-binding - PCP - Thioesterase
- FJ695_03630 (QDG75034.1): monooxygenase. predicted role: biosynthetic, additional; domains Pyr_redox_2, FMO-like
- FJ695_03635 (QDG75035.1): mixed type I polyketide synthase - peptide synthetase. predicted role: biosynthetic; domain order PKS_KS(Trans-AT-KS) - PKS_DHt - PKS_PP - Condensation_LCL - AMP-binding - PCP - PKS_KS(Trans-AT-KS) - Trans-AT_docking - PKS_KR - PKS_PP - PKS_KS(Trans-AT-KS) - Trans-AT_docking - PKS_KR - cMT - ACP_beta - PKS_KS(Trans-AT-KS) - Trans-AT_docking - PKS_DH2 - PS - PKS_KR - PKS_PP - PKS_KS(Trans-AT-KS) - Trans-AT_docking - PKS_KR - PKS_PP - PKS_KS(Trans-AT-KS) - Trans-AT_docking
- FJ695_03640 (QDG75036.1): methyltransferase domain-containing protein. predicted role: biosynthetic, additional; domain order oMT
- FJ695_03645 (QDG75037.1): ATP-binding cassette domain-containing protein. predicted role: transport
- FJ695_03650 (QDG75038.1): cyclic peptide export ABC transporter. predicted role: transport
- FJ695_03655 (QDG75039.1): 4'-phosphopantetheinyl transferase superfamily protein. predicted role: biosynthetic, additional

References: PMID 31787953, PMID 28696720